LY 171883
Rattus norvegicus, Comparative Toxicogenomics Database, MeSH C044660

LY 171883 results in increased expression of protein:
- Bad, Bax (PMID 12065618)

Effects on cell and tissue processes:
- LY 171883 inhibits the reaction [Triiodothyronine results in increased positive regulation of DNA-binding transcription factor activity], in Pituitary Gland, Cell Line, Tumor (PMID 31566444)
